Possible Homo sapiens genes, matched automatically to the figure's text: FCGR2A, CD40, CASP3, BLK, SYK, ITPKC

Caption: Susceptibility genes in Kawasaki disease in Japanese patients encoding molecules associated with T-cell activation. The present case had three significant single nucleotide variants (SNVs): ORAI1 (rs3741596), CD40 (rs4813003), or BLK (rs2254546). The types of SNVs, base substitutions, and genotypic patterns of the case are shown in parentheses. The single underline shows an alternative allele with risk for KD, and the double line means a neutral polymorphism. Shaded molecular names are encoded by the representative disease susceptibility genes in Japanese KD patients. Solid lines with arrows indicate activation, while dashed lines with arrows denote the suppression of the calcineurin/NFAT signaling pathway. Abbreviations: BLK, B lymphoid tyrosine kinase; CASP3, caspase-3; FCGR2A, Fc fragment of IgG low-affinity IIa receptor; He, heterozygous genotype; Ho, homozygous genotype; ITPKC, inositol 1, 4, 5-triphosphate 3 kinase C; IP3: inositol 1,4,5-triphosphate; IP3R, inositol 1,4,5-triphosphate receptor; KD: Kawasaki disease, NFAT, nuclear factor of activated T cells; ORAI1, calcium release-activated calcium modulator 1; PLC, phospholipase C; Syk, spleen tyrosine kinase.
Paper: Combined Single Nucleotide Variants of ORAI1 and BLK in a Child with Refractory Kawasaki Disease. Saki Kanda, et al. Children (Basel). 2021 Jun;8(6):433. PMC8224368, F2
Pathway figure: Combined Single Nucleotide Variants of ORAI1 and BLK in a Child with Refractory Kawasaki Disease
